Relations of Homo sapiens OR52K2 in Comparative Toxicogenomics Database, through Pathway Commons
This database curates links between chemicals and genes. Its gene-to-gene pairs are inferred by rule, often only because both genes are linked to the same chemical, so the cited papers may not show a direct effect.

OR52K2 is affected by CGP 52608 [PMID 28238834]; all-trans-retinoic acid [PMID 33167477]; benzo[a]pyrene [PMID 27901495]; disodium selenite [PMID 18175754]; folic acid [PMID 21867686]; ozone [PMID 35430440]; pesticide [PMID 27406225]; silicon dioxide [PMID 25895662]; valproic acid [PMID 29154799].
OR52K2 is in a complex with RORA.